(Z)-4-hydroxy-3-methylbut-2-enenitrile (cpd46585) in ModelSEED biochemistry

formula C5H7NO, charge 0, mass 97.116; SMILES C/C(=C/C#N)CO; InChIKey GHPGITQMELQBMK-DJWKRKHSSA-N

MetaCyc CPD-22480

Formed in:
- O2 + Reduced flavin + 3-methyl-2-butenenitrile <=> H2O + H+ + Flavin + (Z)-4-hydroxy-3-methylbut-2-enenitrile (rxn57706)
Consumed in:
- O2 + Reduced flavin + (Z)-4-hydroxy-3-methylbut-2-enenitrile <=> H2O + H+ + Flavin + 4-hydroxy-3-(hydroxymethyl)-2-butenenitrile (rxn57368)
- UDP-glucose + (Z)-4-hydroxy-3-methylbut-2-enenitrile <=> UDP + H+ + osmaronin (rxn58568)